GTF2IRD2B (Homo sapiens): relations recorded in Comparative Toxicogenomics Database
Gene-to-gene relations here were derived automatically, often by joining two papers through a shared chemical. They need not mean that one gene acts on the other.

GTF2IRD2B is affected by 2-methylcholine [PMID 21179406]; CGP 52608 [PMID 28238834]; Resveratrol [PMID 23557933]; acrylamide [PMID 32763439]; benzo[a]pyrene [PMID 32234424]; crocidolite asbestos [PMID 29523930]; doxorubicin [PMID 29803840]; hydrogen peroxide [PMID 21179406]; methotrexate [PMID 24449571]; nickel atom [PMID 23195993]; propionic acid [PMID 31526819]; testosterone [PMID 33359661].
GTF2IRD2B is in a complex with RORA.